cytoskeleton-binding toxin CbtA and related proteins
KEGG ortholog K18837
Symbol: cbtA

Genes in model organisms:
  Escherichia coli K-12 MG1655: ykfI, cbtA, ypjF
